Transcriptomic profiling of microglia reveals signatures of cell activation and immune response, during experimental cerebral malaria
Transcriptomic profiling of microglia reveals signatures of cell activation and immune response, during experimental cerebral malaria. Barbara Capuccini, et al. Sci Rep. 2016;6:39258. PMC5171943, F2

Pathway mapping were realised using REACTOME and showed by Cytoscape. The network among DE genes at the two time points was showed for “cell proliferation” at d5 (a) and “immune response by Type IFN” at d7 (b). The blue arrows represent molecular relationship, while the yellow dots represent DE transcripts involved in the networks (c) MHC class I DE genes has been displayed as fold change in the infected mice at the two time points compared to their infected control.

Text mining of the figure suggests these Mus musculus genes: Gbp2, H2-Q5, H2-K1, H2-T10
